Reaction: AH2 (MNXM1102421) + 1,1,1-trichloro-2,2-bis(4-chlorophenyl)ethane (MNXM2659) + O2 (MNXM735438) = A (MNXM35) + (1S,2S)-DDT-2,3-dihydrodiol (MNXM4161)
Not balanced or not checked.

The same reaction in each source database:
- ModelSEED: O2 + DDT + AH2 = cis-2,3-Dihydrodiol DDT + A

Names: R05260

Source identifiers: ModelSEED rxn06892
MetaNetX MNXR135414
